SBML model, repository sybila/biodivine-boolean-models: Signal Transduction in Fibroblasts (part 1 of 4)

Publication: PMID 18250321

This model represents a set of generic, commonly expressed receptor signaling pathways, including EGFR, G-protein-coupled receptor (alpha i, alpha q, alpha 12/13, and alpha s ligands), integrin, and stress pathways.

Compartments: extracellular; cytosol

Species
- alpha_iL [extracellular]: symbol S_4; fixed
- ExtPump [extracellular]: symbol S_6; fixed
- IL1_TNF [extracellular]: symbol S_45; fixed
- alpha_1213L [extracellular]: symbol S_59; fixed
- EGF [extracellular]: symbol S_68; fixed. Epidermal growth factor UniProt ID: P01133 Gene Name: EGF Gene ID: 1950
- alpha_sL [extracellular]: symbol S_73; fixed
- alpha_qL [extracellular]: symbol S_81; fixed
- ECM [extracellular]: symbol S_99; fixed. Extracellular matrix protein 1 [Homo sapiens (human)]
- Stress [extracellular]: symbol S_102; fixed
- Gbg_q [cytosol]: symbol S_1; initial 0; levels 0-1
- ARF [cytosol]: symbol S_2; initial 0; levels 0-1. ADP ribosylation factor family of GTP-binding proteins
- PI5K [cytosol]: symbol S_3; initial 0; levels 0-1. Phosphatidylinositol 4-phosphate 5-kinase.
- RalGDS [cytosol]: symbol S_5; initial 0; levels 0-1
- Gbg_1213 [cytosol]: symbol S_7; initial 0; levels 0-1
- CaM [cytosol]: symbol S_8; initial 0; levels 0-1. Calmodulin calcium-binding messenger protein Uniprot ID: P62158
- AC [cytosol]: symbol S_9; initial 0; levels 0-1. adenylate cyclase
- Trafs [cytosol]: symbol S_10; initial 0; levels 0-1
- DGK [cytosol]: symbol S_11; initial 0; levels 0-1. There are several different individual diacylglycerol kinases. Diacylglycerol kinase alpha, UniProt ID: P23743 Diacylglycero
- Vinc [cytosol]: symbol S_12; initial 0; levels 0-1. Vinculin
- Gbg_s [cytosol]: symbol S_13; initial 0; levels 0-1
- Myosin [cytosol]: symbol S_14; initial 0; levels 0-1
- Crk [cytosol]: symbol S_15; initial 0; levels 0-1. v-crk sarcoma virus CT10 oncogene homolog Uniprot ID: P07333 Gene Name: CRK
- Actin [cytosol]: symbol S_16; initial 0; levels 0-1. Actin (Homo sapiens) Uniprot ID: P60709 Gene Name: ACTB Gene ID: 60
- Palpha_qR [cytosol]: symbol S_17; initial 0; levels 0-1
- MLCP [cytosol]: symbol S_18; initial 0; levels 0-1
- NIK [cytosol]: symbol S_19; initial 0; levels 0-1. Mitogen-activated protein kinase kinase kinase 14 [Homo sapiens (human)]
- Tab_12 [cytosol]: symbol S_20; initial 0; levels 0-1
- p120RasGAP [cytosol]: symbol S_21; initial 0; levels 0-1
- PTPPEST [cytosol]: symbol S_22; initial 0; levels 0-1
- TAK1 [cytosol]: symbol S_23; initial 0; levels 0-1. MAP3K7 = mitogen-activated protein kinase kinase kinase 7 UniProt ID: O43318 Gene Name: MAP3K7
- Tiam [cytosol]: symbol S_24; initial 0; levels 0-1. Uniprot ID: Q13009
- PI3K [cytosol]: symbol S_25; initial 0; levels 0-1. phosphoinositide-3-kinase catalytic, alpha polypeptide (PIK3CA) UniProt Accession ID: P42336 catalytic, beta polypeptide (PIK3CB) UniProt Accessio
- SAPK [cytosol]: symbol S_26; initial 0; levels 0-1. Uniprot ID: Q15759 Uniprot ID: P45983
- MKPs [cytosol]: symbol S_27; initial 0; levels 0-1
- PDK1 [cytosol]: symbol S_28; initial 0; levels 0-1. 3-phosphoinositide-dependent protein kinase 1 Uniprot ID: Q15118 Gene Name: PDPK1
- Sek1 [cytosol]: symbol S_29; initial 0; levels 0-1. Also known as MKK4 or MAP2K4. Uniprot ID: P45985
- PKC_primed [cytosol]: symbol S_30; initial 0; levels 0-1
- PLA2 [cytosol]: symbol S_31; initial 0; levels 0-1
- Tpl2 [cytosol]: symbol S_32; initial 0; levels 0-1. Mitogen-activated protein kinase kinase kinase 8 [Homo sapiens (human)] UniProt Accession ID: P41279
- EGFR [cytosol]: symbol S_33; initial 0; levels 0-1. EGFR_PM is ON when EGF AND (PKC is OFF), unless ({EGF AND Cbl} are ON} AND PKC is OFF). Independently of that, EGFR_PM can also be ON if (PKC AND Ca) are ON AND (alpha-q_R OR alpha-i_R OR alpha-12_13_R) are ON. PTP1b is a negative regulator, but because it is more involved in the recycling endosome (not included in our network), it will fall out of logic {[30], [3], Bourdeau}. ==[[EGFR_PM]]== =
- Rac [cytosol]: symbol S_34; initial 0; levels 0-1. Uniprot ID: P15153 Uniprot ID: P31749 Uniprot ID: P60763
- MKK6 [cytosol]: symbol S_35; initial 0; levels 0-1. Mitogen-activated protein kinase kinase 6 UniProt ID: P52564
- Akt [cytosol]: symbol S_36; initial 0; levels 0-1. v-akt murine thymoma viral oncogene homolog 1 [Homo sap
- MLK2 [cytosol]: symbol S_37; initial 0; levels 0-1
- WASP [cytosol]: symbol S_38; initial 0; levels 0-1. Uniprot ID: P42768
- PIP2_45 [cytosol]: symbol S_39; initial 0; levels 0-1. Phosphatidylinositol-4,5-biphosphate.
- alpha_qR [cytosol]: symbol S_40; initial 0; levels 0-1
- Gai [cytosol]: symbol S_41; initial 0; levels 0-1. Guanine nucleotide binding protein (G protein) alpha
- p90RSK [cytosol]: symbol S_42; initial 0; levels 0-1. Ribosomal protein S6 kinase, 90kDa polypeptide 1 Uniprot ID: Q9UK32
- Rap1 [cytosol]: symbol S_43; initial 0; levels 0-1. Uniprot ID: P18613
- p115RhoGEF [cytosol]: symbol S_44; initial 0; levels 0-1
- Erk [cytosol]: symbol S_46; initial 0; levels 0-1. mitogen-activated protein kinase Mitogen-activated protein kinase 1 UniProt ID: P28482
- RalBP1 [cytosol]: symbol S_47; initial 0; levels 0-1
- Cas [cytosol]: symbol S_48; initial 0; levels 0-1. Uniprot ID: P56945
- B_Parvin [cytosol]: symbol S_49; initial 0; levels 0-1. Beta Parvin
- RGS [cytosol]: symbol S_50; initial 0; levels 0-1
- Gbg_i [cytosol]: symbol S_51; initial 0; levels 0-1
- Cbp [cytosol]: symbol S_52; initial 0; levels 0-1. membrane-anchored scaffold protein for Csk
- ASK1 [cytosol]: symbol S_53; initial 0; levels 0-1. Uniprot ID: Q99683
- CaMK [cytosol]: symbol S_54; initial 0; levels 0-1. Uniprot ID: Q16566
- PTEN [cytosol]: symbol S_55; initial 0; levels 0-1. Phosphatase and tensin homolog Also known as: Phosphatidylinositol 3,4,5-trisphosphate 3-phosphatase and dual-specificity protein phosphatase PTEN UniProt ID: P60484
- Shc [cytosol]: symbol S_56; initial 0; levels 0-1. Src homology 2 domain containing transforming protein 1 UniProt ID:P29353 Gene Name: SHC1 Gene ID: 6464
- Cdc42 [cytosol]: symbol S_57; initial 0; levels 0-1. Cell division cycle 42 [Homo sapiens (human)]
- Ga_1213 [cytosol]: symbol S_58; initial 0; levels 0-1
- Raf_Loc [cytosol]: symbol S_60; initial 0; levels 0-1
- Gas [cytosol]: symbol S_61; initial 0; levels 0-1
- Mekk4 [cytosol]: symbol S_62; initial 0; levels 0-1. Mitogen-activated protein kinase kinase kinase 4 Uniprot ID: Q9Y6R4 Gene Name: MAP3K4
- CaMKK [cytosol]: symbol S_63; initial 0; levels 0-1
- RKIP [cytosol]: symbol S_64; initial 0; levels 0-1
- Mekk1 [cytosol]: symbol S_65; initial 0; levels 0-1. Mitogen-activated protein kinase kinase kinase 1 UniProt ID: Q13233
- Csk [cytosol]: symbol S_66; initial 0; levels 0-1. C-terminal Src kinase Csk regulation has been reviewed in [18] Uniprot ID: P41240
- PKC [cytosol]: symbol S_67; initial 0; levels 0-1. The protein kinase c family consists of 15 isozymes in humans [49]. Protein Kinase C alpha Uniprot ID: P17252 Gene Name: PRKCA Gene ID:5578
- Talin [cytosol]: symbol S_69; initial 0; levels 0-1. Uniprot ID: Q9Y490
- DAG [cytosol]: symbol S_70; initial 0; levels 0-1. Diacylglycerol PubChem ID: 6026790
- Pix_Cool [cytosol]: symbol S_71; initial 0; levels 0-1. Cool/Pix proteins
- RhoK [cytosol]: symbol S_72; initial 0; levels 0-1
- PI4K [cytosol]: symbol S_74; initial 0; levels 0-1
- MLK1 [cytosol]: symbol S_75; initial 0; levels 0-1
- DOCK180 [cytosol]: symbol S_76; initial 0; levels 0-1. Dedicator of cytokinesis 1 [Homo sapiens(human)] U
- AA [cytosol]: symbol S_77; initial 0; levels 0-1. AA is activated by PLA2 [1], Lewis, [5], Akiba, [7], Cummings, [2].
- Grb2 [cytosol]: symbol S_78; initial 0; levels 0-1. Growth factor receptor-bound protein 2 Uniprot Accession ID: Q60631
- Ral [cytosol]: symbol S_79; initial 0; levels 0-1
- PKA [cytosol]: symbol S_80; initial 0; levels 0-1
- p38 [cytosol]: symbol S_82; initial 0; levels 0-1. Mitogen-activated protein kinase 14 UniProt ID: Q16539
- IL1_TNFR [cytosol]: symbol S_83; initial 0; levels 0-1
- Palpha_1213R [cytosol]: symbol S_84; initial 0; levels 0-1
- TAO_12 [cytosol]: symbol S_85; initial 0; levels 0-1
- MLK3 [cytosol]: symbol S_86; initial 0; levels 0-1. Mitogen-activated protein kinase kinase kinase 11 UniProt ID: Q16584
- GCK [cytosol]: symbol S_87; initial 0; levels 0-1
- MLCK [cytosol]: symbol S_88; initial 0; levels 0-1
- SHP2 [cytosol]: symbol S_89; initial 0; levels 0-1. Tyrosine-protein phosphatase non-receptor type 11 UniProt ID: Q06124 Gene Name: PTPN11
- alpha_iR [cytosol]: symbol S_90; initial 0; levels 0-1
- PIP3_345 [cytosol]: symbol S_91; initial 0; levels 0-1. Phosphatidylinositol (3,4,5)-triphosphate.
- PLC_B [cytosol]: symbol S_92; initial 0; levels 0-1. Uniprot ID: Q9NQ66
- p190RhoGAP [cytosol]: symbol S_93; initial 0; levels 0-1
- Mekk2 [cytosol]: symbol S_94; initial 0; levels 0-1
- Integrins [cytosol]: symbol S_95; initial 0; levels 0-1. Integrin, alpha 5(fibronectin re
- Rho [cytosol]: symbol S_96; initial 0; levels 0-1
- Gab1 [cytosol]: symbol S_97; initial 0; levels 0-1. GRB2-associated binding protein 1 UniProt ID: Q13480
- RasGRF_GRP [cytosol]: symbol S_98; initial 0; levels 0-1
- MKK3 [cytosol]: symbol S_100; initial 0; levels 0-1. Mitogen-activated protein kinase kinase 3 [Homo sapiens(human)]
- RhoGDI [cytosol]: symbol S_101; initial 0; levels 0-1
- Src [cytosol]: symbol S_103; initial 0; levels 0-1. v-src avian sarcoma (Schmidt-Ruppin A-2) viral oncogene homolog [Homo sapiens(human)]
- IP3R1 [cytosol]: symbol S_104; initial 0; levels 0-1. Uniprot ID: Q14643
- Raf_Rest [cytosol]: symbol S_105; initial 0; levels 0-1
- Graf [cytosol]: symbol S_106; initial 0; levels 0-1
- PTPa [cytosol]: symbol S_107; initial 0; levels 0-1
- Palpha_sR [cytosol]: symbol S_108; initial 0; levels 0-1
- Mekk3 [cytosol]: symbol S_109; initial 0; levels 0-1. Mitogen-activated protein kinase kinase kinase 3 [Homo sapiens(human)]
- GRK [cytosol]: symbol S_110; initial 0; levels 0-1. G protein-coupled receptor kinase (unspecified)
- PTP1b [cytosol]: symbol S_111; initial 0; levels 0-1